# His_leader regulon

Organism: Shewanella oneidensis MR-1
Source: RegPrecise 3
Regulator type: RNA regulatory element
Size: 8 genes in 1 operons
Method: comparative genomics reconstruction; positions are relative to the first gene's start codon

Regulated operons:
Operon hisG-hisD-hisC-hisB-hisH-hisA-hisF-hisI
  Element: ACCATCATCACCACC... at -196 (score 47.3)
  hisG (SO_2074): ATP phosphoribosyltransferase (EC 2.4.2.17)
  hisD (SO_2073): Histidinol dehydrogenase (EC 1.1.1.23)
  hisC (SO_2072): Histidinol-phosphate aminotransferase (EC 2.6.1.9)
  hisB (SO_2071): Histidinol-phosphatase (EC 3.1.3.15) / Imidazoleglycerol-phosphate dehydratase (EC 4.2.1.19)
  hisH (SO_2070): Imidazole glycerol phosphate synthase amidotransferase subunit (EC 2.4.2.-)
  hisA (SO_2069): Phosphoribosylformimino-5-aminoimidazole carboxamide ribotide isomerase (EC 5.3.1.16)
  hisF (SO_2068): Imidazole glycerol phosphate synthase cyclase subunit (EC 4.1.3.-)
  hisI (SO_2067): Phosphoribosyl-AMP cyclohydrolase (EC 3.5.4.19) / Phosphoribosyl-ATP pyrophosphatase (EC 3.6.1.31)

Biological process: Histidine biosynthesis
Regulator family: RF00514
Regulog: His_leader - Shewanellaceae
